diphenylcyclopropenone
Mus musculus, Comparative Toxicogenomics Database, MeSH C029402

Effects on cell and tissue processes:
- diphenylcyclopropenone promotes the reaction [INS protein results in increased establishment of protein localization to plasma membrane], in 3T3-L1 Cells (PMID 30591588)
- diphenylcyclopropenone promotes the reaction [[INS protein results in increased establishment of protein localization to plasma membrane] which affects the localization of SLC2A4 protein], in 3T3-L1 Cells (PMID 30591588)
